L21_leader regulon
Staphylococcus carnosus subsp. carnosus TM300, RegPrecise 3

Biological process: Ribosome biogenesis
Regulator family: RF00559
Regulog: L21_leader - Staphylococcaceae
Regulator type: RNA regulatory element
Size: 3 genes in 1 operons
Method: comparative genomics reconstruction; positions are relative to the first gene's start codon

Regulated operons:
- rplU-ysxB-rpmA. Element: TAGCTACATACAACC... at -92 (score 53.8). Genes: rplU (Sca_1258a): LSU ribosomal protein L21p; ysxB (Sca_1257): FIG139598: Potential ribosomal protein; rpmA (Sca_1256): LSU ribosomal protein L27p.
